Curated chemical-gene interactions, Comparative Toxicogenomics Database (part 2 of 2)
Organism: Homo sapiens

- neohesperidin promotes the reaction [[[Dexamethasone co-treated with the compound co-treated with Ascorbic Acid] results in increased ossification] which results in increased alkaline phosphatase activity], in Bone and Bones, Mesenchymal Stem Cells, Cells, Cultured (PMID 34020675)
- [Rutin co-treated with Dexamethasone co-treated with ascorbate-2-phosphate co-treated with the compound] results in increased alkaline phosphatase activity, in Dental Pulp, Stem Cells, Cells, Cultured (PMID 34562440)
- Simvastatin inhibits the reaction [[[Dexamethasone co-treated with the compound] results in increased osteoblast differentiation] which results in increased alkaline phosphatase activity], in Mesenchymal Stem Cells, Cells, Cultured (PMID 28975700)
- Sirolimus inhibits the reaction [[Dexamethasone co-treated with ascorbate-2-phosphate co-treated with the compound] results in increased alkaline phosphatase activity], in Dental Pulp, Mesenchymal Stem Cells, Cells, Cultured (PMID 23111315)
- Sirolimus inhibits the reaction [[[Dexamethasone co-treated with ascorbate-2-phosphate co-treated with the compound] results in increased osteoblast differentiation] which results in increased alkaline phosphatase activity], in Dental Pulp, Mesenchymal Stem Cells, Cells, Cultured (PMID 23111315)
- [the compound results in increased osteoblast differentiation] which results in increased bone mineralization, in Bone and Bones, Cell Line, Tumor (PMID 35780740)
- bisphenol A inhibits the reaction [[the compound results in increased osteoblast differentiation] which results in increased bone mineralization], in Bone and Bones, Cell Line, Tumor (PMID 35780740)
- BMP2 protein promotes the reaction [[Dexamethasone co-treated with Ascorbic Acid co-treated with the compound] results in increased bone mineralization], in Bone Marrow, Mesenchymal Stem Cells, Cells, Cultured (PMID 30738844)
- [Dexamethasone co-treated with ascorbate-2-phosphate co-treated with the compound] results in increased bone mineralization, in Dental Pulp, Stem Cells, Cells, Cultured (PMID 34562440)
- [Dexamethasone co-treated with Ascorbic Acid co-treated with the compound] results in increased bone mineralization, in Bone Marrow, Mesenchymal Stem Cells, Cells, Cultured (PMID 30738844)
- [[Dexamethasone co-treated with the compound] results in increased osteoblast differentiation] which results in increased bone mineralization, in Mesenchymal Stem Cells, Cells, Cultured (PMID 28975700)
- [Hydroxychloroquine co-treated with Simvastatin] inhibits the reaction [[[Dexamethasone co-treated with the compound] results in increased osteoblast differentiation] which results in increased bone mineralization], in Mesenchymal Stem Cells, Cells, Cultured (PMID 28975700)
- Hydroxychloroquine inhibits the reaction [[[Dexamethasone co-treated with the compound] results in increased osteoblast differentiation] which results in increased bone mineralization], in Mesenchymal Stem Cells, Cells, Cultured (PMID 28975700)
- perfluorooctane sulfonic acid inhibits the reaction [[Dexamethasone co-treated with Ascorbic Acid co-treated with the compound] results in increased bone mineralization], in Bone Marrow, Mesenchymal Stem Cells, Cells, Cultured (PMID 30738844)
- Rutin promotes the reaction [[Dexamethasone co-treated with ascorbate-2-phosphate co-treated with the compound] results in increased bone mineralization], in Dental Pulp, Stem Cells, Cells, Cultured (PMID 34562440)
- Simvastatin inhibits the reaction [[[Dexamethasone co-treated with the compound] results in increased osteoblast differentiation] which results in increased bone mineralization], in Mesenchymal Stem Cells, Cells, Cultured (PMID 28975700)
- [Dexamethasone co-treated with ascorbate-2-phosphate co-treated with the compound co-treated with Cholecalciferol] affects lipid oxidation, in Bone and Bones, Cell Line, Tumor (PMID 22940495)
- [[Dexamethasone co-treated with ascorbate-2-phosphate co-treated with the compound co-treated with Cholecalciferol] affects lipid oxidation] which affects the abundance of Thiobarbituric Acid Reactive Substances, in Bone and Bones, Cell Line, Tumor (PMID 22940495)
- [the compound co-treated with Dexamethasone co-treated with ascorbate-2-phosphate] results in increased ossification, in Endometrium, Mesenchymal Stem Cells, Cells, Cultured (PMID 28298639)
- [[the compound co-treated with Dexamethasone co-treated with ascorbate-2-phosphate] results in increased ossification] which results in increased abundance of Calcium, in Endometrium, Mesenchymal Stem Cells, Cells, Cultured (PMID 28298639)
- [[the compound co-treated with Dexamethasone co-treated with ascorbate-2-phosphate] results in increased ossification] which results in increased expression of RUNX2 mRNA, in Endometrium, Mesenchymal Stem Cells, Cells, Cultured (PMID 28298639)
- [Dexamethasone co-treated with the compound co-treated with Ascorbic Acid] results in increased ossification, in Bone and Bones, Mesenchymal Stem Cells, Cells, Cultured (PMID 34020675)
- [[Dexamethasone co-treated with the compound co-treated with Ascorbic Acid] results in increased ossification] which results in increased abundance of Calcium, in Bone and Bones, Mesenchymal Stem Cells, Cells, Cultured (PMID 34020675)
- neohesperidin promotes the reaction [[Dexamethasone co-treated with the compound co-treated with Ascorbic Acid] results in increased ossification], in Bone and Bones, Mesenchymal Stem Cells, Cells, Cultured (PMID 34020675)
- neohesperidin promotes the reaction [[[Dexamethasone co-treated with the compound co-treated with Ascorbic Acid] results in increased ossification] which results in increased abundance of Calcium], in Bone and Bones, Mesenchymal Stem Cells, Cells, Cultured (PMID 34020675)
- Ammonium Chloride inhibits the reaction [[Dexamethasone co-treated with ascorbate-2-phosphate co-treated with the compound] results in increased osteoblast differentiation], in Dental Pulp, Mesenchymal Stem Cells, Cells, Cultured (PMID 23111315)
- bafilomycin A1 inhibits the reaction [[Dexamethasone co-treated with ascorbate-2-phosphate co-treated with the compound] results in increased osteoblast differentiation], in Dental Pulp, Mesenchymal Stem Cells, Cells, Cultured (PMID 23111315)
- [the compound co-treated with Ascorbic Acid] results in increased osteoblast differentiation, in Fetus, Palate, Mesoderm, Cells, Cultured (PMID 31887333)
- the compound results in increased osteoblast differentiation, in Bone and Bones, Cell Line, Tumor (PMID 35780740)
- Chloroquine inhibits the reaction [[Dexamethasone co-treated with ascorbate-2-phosphate co-treated with the compound] results in increased osteoblast differentiation], in Dental Pulp, Mesenchymal Stem Cells, Cells, Cultured (PMID 23111315)
- [Dexamethasone co-treated with ascorbate-2-phosphate co-treated with the compound] results in increased osteoblast differentiation, in Dental Pulp, Mesenchymal Stem Cells, Cells, Cultured (PMID 23111315)
- [Dexamethasone co-treated with ascorbate-2-phosphate co-treated with the compound] results in increased osteoblast differentiation, in Dental Pulp, Stem Cells, Cells, Cultured (PMID 34562440)
- [[Dexamethasone co-treated with ascorbate-2-phosphate co-treated with the compound] results in increased osteoblast differentiation] which affects the expression of SQSTM1 protein, in Dental Pulp, Mesenchymal Stem Cells, Cells, Cultured (PMID 23111315)
- [[Dexamethasone co-treated with ascorbate-2-phosphate co-treated with the compound] results in increased osteoblast differentiation] which affects the phosphorylation of MTOR protein, in Dental Pulp, Mesenchymal Stem Cells, Cells, Cultured (PMID 23111315)
- [[Dexamethasone co-treated with ascorbate-2-phosphate co-treated with the compound] results in increased osteoblast differentiation] which affects the phosphorylation of RPS6KB1 protein, in Dental Pulp, Mesenchymal Stem Cells, Cells, Cultured (PMID 23111315)
- [[Dexamethasone co-treated with ascorbate-2-phosphate co-treated with the compound] results in increased osteoblast differentiation] which results in increased expression of BECN1 protein, in Dental Pulp, Mesenchymal Stem Cells, Cells, Cultured (PMID 23111315)
- [[Dexamethasone co-treated with ascorbate-2-phosphate co-treated with the compound] results in increased osteoblast differentiation] which results in increased expression of BGLAP mRNA, in Dental Pulp, Mesenchymal Stem Cells, Cells, Cultured (PMID 23111315)
- [[Dexamethasone co-treated with ascorbate-2-phosphate co-treated with the compound] results in increased osteoblast differentiation] which results in increased expression of BMP2 mRNA, in Dental Pulp, Mesenchymal Stem Cells, Cells, Cultured (PMID 23111315)
- [[Dexamethasone co-treated with ascorbate-2-phosphate co-treated with the compound] results in increased osteoblast differentiation] which results in increased expression of RUNX2 mRNA, in Dental Pulp, Mesenchymal Stem Cells, Cells, Cultured (PMID 23111315)
- [[Dexamethasone co-treated with ascorbate-2-phosphate co-treated with the compound] results in increased osteoblast differentiation] which results in increased phosphorylation of AKT1 protein, in Dental Pulp, Mesenchymal Stem Cells, Cells, Cultured (PMID 23111315)
- [[Dexamethasone co-treated with ascorbate-2-phosphate co-treated with the compound] results in increased osteoblast differentiation] which results in increased phosphorylation of RPTOR protein, in Dental Pulp, Mesenchymal Stem Cells, Cells, Cultured (PMID 23111315)
- [Dexamethasone co-treated with Ascorbic Acid co-treated with the compound] results in increased osteoblast differentiation, in Bone Marrow, Mesenchymal Stem Cells, Cells, Cultured (PMID 30738844)
- [Dexamethasone co-treated with the compound] results in increased osteoblast differentiation, in Mesenchymal Stem Cells, Cells, Cultured (PMID 28975700)
- [[Dexamethasone co-treated with the compound] results in increased osteoblast differentiation] which results in increased expression of VCL protein, in Mesenchymal Stem Cells, Cells, Cultured (PMID 28975700)
- dorsomorphin inhibits the reaction [[Dexamethasone co-treated with ascorbate-2-phosphate co-treated with the compound] results in increased osteoblast differentiation], in Dental Pulp, Mesenchymal Stem Cells, Cells, Cultured (PMID 23111315)
- [Hydroxychloroquine co-treated with Simvastatin] inhibits the reaction [[Dexamethasone co-treated with the compound] results in increased osteoblast differentiation], in Mesenchymal Stem Cells, Cells, Cultured (PMID 28975700)
- Hydroxychloroquine inhibits the reaction [[Dexamethasone co-treated with the compound] results in increased osteoblast differentiation], in Mesenchymal Stem Cells, Cells, Cultured (PMID 28975700)
- [Hydroxychloroquine inhibits the reaction [[Dexamethasone co-treated with the compound] results in increased osteoblast differentiation]] which affects the expression of ACAT2 mRNA, in Mesenchymal Stem Cells, Cells, Cultured (PMID 28975700)
- [Hydroxychloroquine inhibits the reaction [[Dexamethasone co-treated with the compound] results in increased osteoblast differentiation]] which affects the expression of CTNS mRNA, in Mesenchymal Stem Cells, Cells, Cultured (PMID 28975700)
- [Hydroxychloroquine inhibits the reaction [[Dexamethasone co-treated with the compound] results in increased osteoblast differentiation]] which affects the expression of CTSK mRNA, in Mesenchymal Stem Cells, Cells, Cultured (PMID 28975700)
- [Hydroxychloroquine inhibits the reaction [[Dexamethasone co-treated with the compound] results in increased osteoblast differentiation]] which affects the expression of DHCR7 mRNA, in Mesenchymal Stem Cells, Cells, Cultured (PMID 28975700)
- [Hydroxychloroquine inhibits the reaction [[Dexamethasone co-treated with the compound] results in increased osteoblast differentiation]] which affects the expression of GPNMB mRNA, in Mesenchymal Stem Cells, Cells, Cultured (PMID 28975700)
- Hydroxychloroquine inhibits the reaction [[[Dexamethasone co-treated with the compound] results in increased osteoblast differentiation] which results in increased expression of VCL protein], in Mesenchymal Stem Cells, Cells, Cultured (PMID 28975700)
- MAP1LC3B protein affects the reaction [[Dexamethasone co-treated with ascorbate-2-phosphate co-treated with the compound] results in increased osteoblast differentiation], in Dental Pulp, Mesenchymal Stem Cells, Cells, Cultured (PMID 23111315)
- MTOR protein affects the reaction [[Dexamethasone co-treated with ascorbate-2-phosphate co-treated with the compound] results in increased osteoblast differentiation], in Dental Pulp, Mesenchymal Stem Cells, Cells, Cultured (PMID 23111315)
- Rutin promotes the reaction [[Dexamethasone co-treated with ascorbate-2-phosphate co-treated with the compound] results in increased osteoblast differentiation], in Dental Pulp, Stem Cells, Cells, Cultured (PMID 34562440)
- Simvastatin inhibits the reaction [[Dexamethasone co-treated with the compound] results in increased osteoblast differentiation], in Mesenchymal Stem Cells, Cells, Cultured (PMID 28975700)
- Sirolimus inhibits the reaction [[Dexamethasone co-treated with ascorbate-2-phosphate co-treated with the compound] results in increased osteoblast differentiation], in Dental Pulp, Mesenchymal Stem Cells, Cells, Cultured (PMID 23111315)
- [Dexamethasone co-treated with the compound co-treated with ascorbate-2-phosphate] affects phosphate ion homeostasis, in Dental Pulp, Stem Cells (PMID 35738543)
- [[Dexamethasone co-treated with the compound co-treated with ascorbate-2-phosphate] affects phosphate ion homeostasis] which results in increased metabolism of Organophosphates, in Dental Pulp, Stem Cells (PMID 35738543)
- lead nitrate inhibits the reaction [[Dexamethasone co-treated with the compound co-treated with ascorbate-2-phosphate] affects phosphate ion homeostasis], in Dental Pulp, Stem Cells (PMID 35738543)
- lead nitrate inhibits the reaction [[[Dexamethasone co-treated with the compound co-treated with ascorbate-2-phosphate] affects phosphate ion homeostasis] which results in increased metabolism of Organophosphates], in Dental Pulp, Stem Cells (PMID 35738543)
- CAT protein inhibits the reaction [[Dexamethasone co-treated with ascorbate-2-phosphate co-treated with the compound co-treated with Cholecalciferol] results in increased positive regulation of alkaline phosphatase activity], in Bone and Bones, Cell Line, Tumor (PMID 22940495)
- [Dexamethasone co-treated with ascorbate-2-phosphate co-treated with the compound co-treated with Cholecalciferol] results in increased positive regulation of alkaline phosphatase activity, in Bone and Bones, Cell Line, Tumor (PMID 22940495)
- PARG mRNA promotes the reaction [[Dexamethasone co-treated with ascorbate-2-phosphate co-treated with the compound co-treated with Cholecalciferol] results in increased positive regulation of alkaline phosphatase activity], in Bone and Bones, Cell Line, Tumor (PMID 22940495)
- PARP1 mRNA promotes the reaction [[Dexamethasone co-treated with ascorbate-2-phosphate co-treated with the compound co-treated with Cholecalciferol] results in increased positive regulation of alkaline phosphatase activity], in Bone and Bones, Cell Line, Tumor (PMID 22940495)
- benzyloxycarbonylvalyl-alanyl-aspartyl fluoromethyl ketone inhibits the reaction [[Dexamethasone co-treated with ascorbate-2-phosphate co-treated with the compound co-treated with Cholecalciferol] results in increased positive regulation of apoptotic process], in Bone and Bones, Cell Line, Tumor (PMID 22940495)
- CAT protein inhibits the reaction [[Dexamethasone co-treated with ascorbate-2-phosphate co-treated with the compound co-treated with Cholecalciferol] results in increased positive regulation of apoptotic process], in Bone and Bones, Cell Line, Tumor (PMID 22940495)
- CAT protein inhibits the reaction [[Dexamethasone co-treated with ascorbate-2-phosphate co-treated with the compound co-treated with Cholecalciferol] results in increased positive regulation of apoptotic process], in Chorion, Mesenchymal Stem Cells, Cells, Cultured (PMID 22940495)
- [Dexamethasone co-treated with ascorbate-2-phosphate co-treated with the compound co-treated with Cholecalciferol] results in increased positive regulation of apoptotic process, in Bone and Bones, Cell Line, Tumor (PMID 22940495)
- [Dexamethasone co-treated with ascorbate-2-phosphate co-treated with the compound co-treated with Cholecalciferol] results in increased positive regulation of apoptotic process, in Chorion, Mesenchymal Stem Cells, Cells, Cultured (PMID 22940495)
- Glutathione inhibits the reaction [[Dexamethasone co-treated with ascorbate-2-phosphate co-treated with the compound co-treated with Cholecalciferol] results in increased positive regulation of apoptotic process], in Bone and Bones, Cell Line, Tumor (PMID 22940495)
- N-(oxo-5,6-dihydrophenanthridin-2-yl)-N,N-dimethylacetamide hydrochloride promotes the reaction [[Dexamethasone co-treated with ascorbate-2-phosphate co-treated with the compound co-treated with Cholecalciferol] results in increased positive regulation of apoptotic process], in Chorion, Mesenchymal Stem Cells, Cells, Cultured (PMID 22940495)
- PARG mRNA affects the reaction [[Dexamethasone co-treated with ascorbate-2-phosphate co-treated with the compound co-treated with Cholecalciferol] results in increased positive regulation of apoptotic process], in Bone and Bones, Cell Line, Tumor (PMID 22940495)
- PARP1 mRNA inhibits the reaction [[Dexamethasone co-treated with ascorbate-2-phosphate co-treated with the compound co-treated with Cholecalciferol] results in increased positive regulation of apoptotic process], in Bone and Bones, Cell Line, Tumor (PMID 22940495)
- PARP1 mRNA promotes the reaction [[Dexamethasone co-treated with ascorbate-2-phosphate co-treated with the compound co-treated with Cholecalciferol] results in increased positive regulation of apoptotic process], in Bone and Bones, Cell Line, Tumor (PMID 22940495)
- CAT protein inhibits the reaction [[Dexamethasone co-treated with ascorbate-2-phosphate co-treated with the compound co-treated with Cholecalciferol] results in increased positive regulation of biomineral tissue development], in Bone and Bones, Cell Line, Tumor (PMID 22940495)
- CAT protein inhibits the reaction [[Dexamethasone co-treated with ascorbate-2-phosphate co-treated with the compound co-treated with Cholecalciferol] results in increased positive regulation of biomineral tissue development], in Chorion, Mesenchymal Stem Cells, Cells, Cultured (PMID 22940495)
- [Dexamethasone co-treated with ascorbate-2-phosphate co-treated with the compound co-treated with Cholecalciferol] results in increased positive regulation of biomineral tissue development, in Bone and Bones, Cell Line, Tumor (PMID 22940495)
- [Dexamethasone co-treated with ascorbate-2-phosphate co-treated with the compound co-treated with Cholecalciferol] results in increased positive regulation of biomineral tissue development, in Chorion, Mesenchymal Stem Cells, Cells, Cultured (PMID 22940495)
- [Dexamethasone co-treated with the compound co-treated with Ascorbic Acid] results in increased positive regulation of biomineral tissue development, in Mesenchymal Stem Cells, Cells, Cultured (PMID 30382123)
- Glutathione inhibits the reaction [[Dexamethasone co-treated with ascorbate-2-phosphate co-treated with the compound co-treated with Cholecalciferol] results in increased positive regulation of biomineral tissue development], in Bone and Bones, Cell Line, Tumor (PMID 22940495)
- N-(oxo-5,6-dihydrophenanthridin-2-yl)-N,N-dimethylacetamide hydrochloride inhibits the reaction [[Dexamethasone co-treated with ascorbate-2-phosphate co-treated with the compound co-treated with Cholecalciferol] results in increased positive regulation of biomineral tissue development], in Chorion, Mesenchymal Stem Cells, Cells, Cultured (PMID 22940495)
- PARG mRNA inhibits the reaction [[Dexamethasone co-treated with ascorbate-2-phosphate co-treated with the compound co-treated with Cholecalciferol] results in increased positive regulation of biomineral tissue development], in Bone and Bones, Cell Line, Tumor (PMID 22940495)
- PARP1 mRNA promotes the reaction [[Dexamethasone co-treated with ascorbate-2-phosphate co-treated with the compound co-treated with Cholecalciferol] results in increased positive regulation of biomineral tissue development], in Bone and Bones, Cell Line, Tumor (PMID 22940495)
- [Ascorbic Acid co-treated with the compound co-treated with Dexamethasone co-treated with INS protein] results in increased positive regulation of bone development, in Mesenchymal Stem Cells, Cells, Cultured (PMID 25932594)
- Bexarotene inhibits the reaction [[Ascorbic Acid co-treated with the compound co-treated with Dexamethasone co-treated with INS protein] results in increased positive regulation of bone development], in Mesenchymal Stem Cells, Cells, Cultured (PMID 25932594)
- diazepinylbenzoic acid inhibits the reaction [LG 100268 inhibits the reaction [[Ascorbic Acid co-treated with the compound co-treated with Dexamethasone co-treated with INS protein] results in increased positive regulation of bone development]], in Mesenchymal Stem Cells, Cells, Cultured (PMID 25932594)
- diazepinylbenzoic acid inhibits the reaction [Rosiglitazone inhibits the reaction [[Ascorbic Acid co-treated with the compound co-treated with Dexamethasone co-treated with INS protein] results in increased positive regulation of bone development]], in Mesenchymal Stem Cells, Cells, Cultured (PMID 25932594)
- diazepinylbenzoic acid inhibits the reaction [tributyltin inhibits the reaction [[Ascorbic Acid co-treated with the compound co-treated with Dexamethasone co-treated with INS protein] results in increased positive regulation of bone development]], in Mesenchymal Stem Cells, Cells, Cultured (PMID 25932594)
- LG 100268 inhibits the reaction [[Ascorbic Acid co-treated with the compound co-treated with Dexamethasone co-treated with INS protein] results in increased positive regulation of bone development], in Mesenchymal Stem Cells, Cells, Cultured (PMID 25932594)
- Rosiglitazone inhibits the reaction [[Ascorbic Acid co-treated with the compound co-treated with Dexamethasone co-treated with INS protein] results in increased positive regulation of bone development], in Mesenchymal Stem Cells, Cells, Cultured (PMID 25932594)
- T 0070907 inhibits the reaction [Rosiglitazone inhibits the reaction [[Ascorbic Acid co-treated with the compound co-treated with Dexamethasone co-treated with INS protein] results in increased positive regulation of bone development]], in Mesenchymal Stem Cells, Cells, Cultured (PMID 25932594)
- T 0070907 promotes the reaction [[Ascorbic Acid co-treated with the compound co-treated with Dexamethasone co-treated with INS protein] results in increased positive regulation of bone development], in Mesenchymal Stem Cells, Cells, Cultured (PMID 25932594)
- tributyltin inhibits the reaction [[Ascorbic Acid co-treated with the compound co-treated with Dexamethasone co-treated with INS protein] results in increased positive regulation of bone development], in Mesenchymal Stem Cells, Cells, Cultured (PMID 25932594)
- tributyltin promotes the reaction [LG 100268 inhibits the reaction [[Ascorbic Acid co-treated with the compound co-treated with Dexamethasone co-treated with INS protein] results in increased positive regulation of bone development]], in Mesenchymal Stem Cells, Cells, Cultured (PMID 25932594)
- cordycepin inhibits the reaction [pyrrolidine dithiocarbamic acid inhibits the reaction [[Dexamethasone co-treated with ascorbate-2-phosphate co-treated with the compound] results in increased positive regulation of bone mineralization]], in Dental Pulp, Stem Cells (PMID 34575692)
- [Dexamethasone co-treated with ascorbate-2-phosphate co-treated with the compound] results in increased positive regulation of bone mineralization, in Dental Pulp, Stem Cells (PMID 34575692)
- pyrrolidine dithiocarbamic acid inhibits the reaction [[Dexamethasone co-treated with ascorbate-2-phosphate co-treated with the compound] results in increased positive regulation of bone mineralization], in Dental Pulp, Stem Cells (PMID 34575692)
- [Dexamethasone co-treated with ascorbate-2-phosphate co-treated with the compound co-treated with Cholecalciferol] affects positive regulation of hydrogen peroxide biosynthetic process, in Bone and Bones, Cell Line, Tumor (PMID 22940495)
- [Dexamethasone co-treated with ascorbate-2-phosphate co-treated with the compound co-treated with Cholecalciferol] results in increased positive regulation of NAD+ ADP-ribosyltransferase activity, in Bone and Bones, Cell Line, Tumor (PMID 22940495)
- PARG mRNA inhibits the reaction [[Dexamethasone co-treated with ascorbate-2-phosphate co-treated with the compound co-treated with Cholecalciferol] results in increased positive regulation of NAD+ ADP-ribosyltransferase activity], in Bone and Bones, Cell Line, Tumor (PMID 22940495)
- PARP1 mRNA promotes the reaction [[Dexamethasone co-treated with ascorbate-2-phosphate co-treated with the compound co-treated with Cholecalciferol] results in increased positive regulation of NAD+ ADP-ribosyltransferase activity], in Bone and Bones, Cell Line, Tumor (PMID 22940495)
- CAT protein inhibits the reaction [[Dexamethasone co-treated with ascorbate-2-phosphate co-treated with the compound co-treated with Cholecalciferol] results in increased positive regulation of necrotic cell death], in Bone and Bones, Cell Line, Tumor (PMID 22940495)
- [Dexamethasone co-treated with ascorbate-2-phosphate co-treated with the compound co-treated with Cholecalciferol] results in increased positive regulation of necrotic cell death, in Bone and Bones, Cell Line, Tumor (PMID 22940495)
- [Dexamethasone co-treated with ascorbate-2-phosphate co-treated with the compound co-treated with Cholecalciferol] results in increased positive regulation of necrotic cell death, in Chorion, Mesenchymal Stem Cells, Cells, Cultured (PMID 22940495)
- Glutathione inhibits the reaction [[Dexamethasone co-treated with ascorbate-2-phosphate co-treated with the compound co-treated with Cholecalciferol] results in increased positive regulation of necrotic cell death], in Bone and Bones, Cell Line, Tumor (PMID 22940495)
- PARG mRNA inhibits the reaction [[Dexamethasone co-treated with ascorbate-2-phosphate co-treated with the compound co-treated with Cholecalciferol] results in increased positive regulation of necrotic cell death], in Bone and Bones, Cell Line, Tumor (PMID 22940495)
- PARP1 mRNA promotes the reaction [[Dexamethasone co-treated with ascorbate-2-phosphate co-treated with the compound co-treated with Cholecalciferol] results in increased positive regulation of necrotic cell death], in Bone and Bones, Cell Line, Tumor (PMID 22940495)
- [Dexamethasone co-treated with the compound co-treated with ascorbate-2-phosphate] results in increased positive regulation of odontoblast differentiation, in Dental Pulp, Stem Cells (PMID 35738543)
- lead nitrate inhibits the reaction [[Dexamethasone co-treated with the compound co-treated with ascorbate-2-phosphate] results in increased positive regulation of odontoblast differentiation], in Dental Pulp, Stem Cells (PMID 35738543)
- [Ascorbic Acid co-treated with the compound co-treated with Dexamethasone] results in increased positive regulation of osteoblast differentiation, in Adipose Tissue, Mesenchymal Stem Cells, Cells, Cultured (PMID 26424790)
- [Dexamethasone co-treated with ascorbate-2-phosphate co-treated with the compound co-treated with Cholecalciferol] results in increased positive regulation of osteoblast differentiation, in Bone and Bones, Cell Line, Tumor (PMID 22940495)
- [Dexamethasone co-treated with ascorbate-2-phosphate co-treated with the compound co-treated with Cholecalciferol] results in increased positive regulation of osteoblast differentiation, in Chorion, Mesenchymal Stem Cells, Cells, Cultured (PMID 22940495)
- [Dexamethasone co-treated with the compound co-treated with ascorbate-2-phosphate] results in increased positive regulation of osteoblast differentiation, in Gingiva, Mesenchymal Stem Cells, Cells, Cultured (PMID 27714895, 27932991)
- [Dexamethasone co-treated with the compound co-treated with Ascorbic Acid] results in increased positive regulation of osteoblast differentiation, in Mesenchymal Stem Cells, Cells, Cultured (PMID 30382123)
- CAT protein inhibits the reaction [[Dexamethasone co-treated with ascorbate-2-phosphate co-treated with the compound co-treated with Cholecalciferol] results in increased protein poly-ADP-ribosylation], in Bone and Bones, Cell Line, Tumor (PMID 22940495)
- [Dexamethasone co-treated with ascorbate-2-phosphate co-treated with the compound co-treated with Cholecalciferol] results in increased protein poly-ADP-ribosylation, in Bone and Bones, Cell Line, Tumor (PMID 22940495)
- PARG mRNA inhibits the reaction [[Dexamethasone co-treated with ascorbate-2-phosphate co-treated with the compound co-treated with Cholecalciferol] results in increased protein poly-ADP-ribosylation], in Bone and Bones, Cell Line, Tumor (PMID 22940495)
- PARP1 mRNA promotes the reaction [[Dexamethasone co-treated with ascorbate-2-phosphate co-treated with the compound co-treated with Cholecalciferol] results in increased protein poly-ADP-ribosylation], in Bone and Bones, Cell Line, Tumor (PMID 22940495)

Compound: beta-glycerophosphoric acid (MeSH C031463)
